# Panitumumab (adrenocorticotropin)

Organism: not recorded

## Function
Corticotropin (ACTH or adrenocorticotropic hormone) is a polypeptide hormone produced and secreted by the pituitary gland. It is an important player in the hypothalamic-pituitary-adrenal axis.